MNXR173499: R06481

Reaction: 7 malonyl-CoA + (2S)-2-methylbutanoyl-CoA + 21 H(+) + 9 NADPH + 5 (R)-methylmalonyl-CoA = 12 CO2 + 9 NADP(+) + 6,8a-Seco-6,8a-deoxy-5-oxoavermectin ''1a'' aglycone + 13 CoA + 6 H2O
Mass and charge balanced.

The same reaction in each source database:
- ModelSEED rxn15625 (R06481): 9 NADPH + 21 H+ + 7 Malonyl-CoA + 2-Methylbutyryl-CoA + 5 L-methylmalonyl-CoA = 6 H2O + 9 NADP + 13 CoA + 12 CO2 + 6,8a-Seco-6,8a-deoxy-5-oxoavermectin ''1a'' aglycone
